Possible Homo sapiens genes, matched automatically to the figure's text: BAD, PIM1, BID, EIF4B, TSC2, TSC1, PKD1, MDM2, CDK2, PDCD4, RHEB, FOXO1, CDK1, CCND1, IRS1

Caption: Signaling molecules implicated in epilepsy (see the text for the detail). Arrows indicate the phosphorylation events. Up- and downward arrows indicate the changes in the expression level or activity of particular molecules. Double arrows indicate the protein-protein interaction. Some interactions were induced by phosphorylation. (A) PIM-1 is increased in kainate model. (B) 14-3-3 interacts with BID and dissociates from BAD in kainate model. (C) HSP70 level is increased in kainate model. (D) AKT decreased BIM expression in epilepsy model. AKT is activated by PDK1 phosphorylation at T308 and mTORC2 phosphorylation at S473. AKT modulates molecules involved in apoptosiss and cell cyle as well as other molecules in the mTOR pathway. (E) Various protein-protein interactions with TSC1 and TSC2. When mutated, TSC1/2 lose control of Rheb activity. (F) AMPK and CaMKKβ are increased in kainate model, causing TSC2 inhibition. STRADα in an epileptic condition was indicated in red. AMPK is phosphorylated at T172 by STRADα-MO25α-LKB1 complex. (G) GSK3β is inhibited by phosphorylation at S9. In lafora disease, GSK3β can not be regulated due to the mutation in laforin, a phosphatase. (H) Activation of ERK decrease the surface expression of Kv4.2 channels in kainate model. KA - kainic acid, T-Threonine, S-Serine.
Paper: Frontier of Epilepsy Research - mTOR signaling pathway. Chang-Hoon Cho. Exp Mol Med. 2011 May 31;43(5):231-274. PMC3104248, Figure 3
Pathway figure: Signaling molecules implicated in epilepsy (see the text for the detail)
